ATP6 (SGD:S000007268)
GO-CAM causal activity model. Organism: Saccharomyces cerevisiae S288C.

Annotated activities:
- ATP6 acts in proton motive force-driven ATP synthesis [mutant phenotype: PMID 17940284]
Other statements:
- ATP6 (contributes to proton-transporting ATP synthase activity, rotational mechanism) [mutant phenotype: PMID 17940284]
- ATP6 (located in mitochondrion) [high throughput direct assay: PMID 16823961]
- ATP6 (part of proton-transporting ATP synthase complex) [direct assay: PMID 18722382]